# Cobalt-precorrin 5
KEGG compound C11541

Properties:
- Formula: C45H53CoN4O16
- Exact mass: 964.2789
- Mol weight: 964.85

Reactions:
- Cobalt-precorrin 5 + S-Adenosyl-L-methionine + H2O <=> Cobalt-precorrin 6 + S-Adenosyl-L-homocysteine + Acetaldehyde (R05811, EC 2.1.1.-)

Cross-references:
- PubChem: 13708
- ChEBI: 3793
